Pathway figure: Phytosterols in Seaweeds: An Overview on Biosynthesis to Biomedical Applications
Paper: Phytosterols in Seaweeds: An Overview on Biosynthesis to Biomedical Applications. Soo-In Sohn, et al. Int J Mol Sci. 2021 Dec;22(23):12691. PMC8657749, F1
Candidate Homo sapiens genes, from OCR of the figure and alias matching: MVP, KLHL27, MOS
Candidate Mus musculus genes, from OCR of the figure and alias matching: oh, Mvp, Ipp, Mos

Caption: Biosynthesis pathways of phytosterols. (A) Isoprene unit, IPP, and DMAPP synthesis. A product of glucose metabolism, acetyl-coA and pyruvate is converted into isoprene units through MVA and MEP pathway, respectively. (B) (i) Condensation of isoprene into triterpenoids and (ii) phytosterol synthesis. SMT, sterol C-24 methyl transferase; SMO, sterol C-4 methyl oxidase; CPI, cyclopropyl sterol isomerase; CYP51, sterol C-14 demethylase; C-14R, sterol C-14 reductase; 8, 7-SI, sterol 8, 7 isomerase; C5-SD2, sterol C5(6) desaturase; 7DR1, 7-dehydrocholesterol, SSR1, sterol side-chain reductase 1.
